Neurod6 (MGI:MGI:106593)
GO-CAM causal activity model. Organism: Mus musculus.

Annotated activities:
- Neurod6 acts causally upstream of or within dentate gyrus development [genetic interaction: PMID 10804213]